Curated chemical-gene interactions, Comparative Toxicogenomics Database
Organism: Musca domestica

Interactions in context:
- the compound affects the reaction [Histamine results in increased activity of HISCL1 protein] (PMID 27139242)
- the compound inhibits the reaction [gamma-Aminobutyric Acid results in increased activity of HISCL1 protein] (PMID 27139242)
- the compound inhibits the reaction [gamma-Aminobutyric Acid results in increased activity of RDL protein] (PMID 17201770)

Compound: picrotoxinin (MeSH C022961)
